MNXR167187: reaction in the MetaNetX namespace

Reaction: N-(2-hydroxydocosanoyl)-sphinganine (MNXM106875) + H(+) (MNXM1) + CoA (MNXM727276) = 2-hydroxydocosanoyl-CoA (MNXM146894) + sphinganine (MNXM733692)
Mass and charge balanced.
Compounds:
- N-(2-hydroxydocosanoyl)-sphinganine (MNXM106875; chebi:67023), C40H81NO4, charge 0, SMILES CCCCCCCCCCCCCCCCCCCCC(O)C(=O)N[C@@H](CO)[C@H](O)CCCCCCCCCCCCCCC
- H(+) (MNXM1; mnx:PROTON), H, charge 1, SMILES [H+]
- CoA (MNXM727276; chebi:57287), C21H32N7O16P3S, charge -4, SMILES CC(C)(COP(=O)([O-])OP(=O)([O-])OC[C@H]1O[C@@H](N2C=NC3=C2N=CN=C3N)[C@H](O)[C@@H]1OP(=O)([O-])[O-])[C@@H](O)C(=O)NCCC(=O)NCCS
- 2-hydroxydocosanoyl-CoA (MNXM146894; chebi:74117), C43H74N7O18P3S, charge -4, SMILES CCCCCCCCCCCCCCCCCCCCC(O)C(=O)SCCNC(=O)CCNC(=O)[C@H](O)C(C)(C)COP(=O)([O-])OP(=O)([O-])OC[C@H]1O[C@@H](N2C=NC3=C2N=CN=C3N)[C@H](O)[C@@H]1OP(=O)([O-])[O-]
- sphinganine (MNXM733692; chebi:57817), C18H40NO2, charge 1, SMILES CCCCCCCCCCCCCCC[C@@H](O)[C@@H]([NH3+])CO

The same reaction in each source database:
- Rhea 36619: 2-hydroxydocosanoyl-CoA + sphinganine = N-(2-hydroxydocosanoyl)-sphinganine + CoA + H(+)
